Subunit: VCPKMT
Organism: Homo sapiens

Complexes listed under this subunit:
- VCPKMT x3 [PDB; PDB:4lg1]